Relations of Homo sapiens NCF1B in Comparative Toxicogenomics Database, through Pathway Commons

NCF1B is affected by 2,3,7,8-tetrachlorodibenzodioxine [PMID 17101203]; cisplatin [PMID 27594783]; valproic acid [PMID 29154799].